# ATG12+ATG16L1+ATG5
Organism: Homo sapiens
Identifier: complex of O94817_Q676U5_Q9H1Y0

Regulation collected from pathway and interaction resources:
1. ATG10 (Ubiquitin-like-conjugating enzyme ATG10) activates ATG12+ATG16L1+ATG5 [SIGNOR; PMID 18704115]

Intercellular roles and location: intracellular